Pathway figure: An Emerging Cross-Species Marker for Organismal Health: Tryptophan-Kynurenine Pathway
Paper: An Emerging Cross-Species Marker for Organismal Health: Tryptophan-Kynurenine Pathway. Laiba Jamshed, et al. Int J Mol Sci. 2022 Jun;23(11):6300. PMC9181223, F5
Automatic matches of the figure's words to Mus musculus gene names (unchecked): oh, Ie, Cat, It

Caption: TRP functions as a regulator of inflammatory signaling molecules that control the immune response and the antioxidant response to cell stress and tissue damage. Figure created on biorender.com.
